Tm9sf5 (MGI:MGI:2685210)
GO-CAM causal activity model. Organism: Mus musculus.

Annotated activities:
- Tm9sf5 acts causally upstream of or within mammalian oogenesis stage [mutant phenotype: PMID 34635817]
- Tm9sf5 acts causally upstream of or within positive regulation of Notch signaling pathway (input Notch2) [mutant phenotype: PMID 34635817]
- Tm9sf5 acts causally upstream of or within protein localization to plasma membrane (occurs in cellular_component; occurs in oocyte; input Mib2) [direct assay: PMID 34635817]
- Tm9sf5 acts causally upstream of or within positive regulation of protein ubiquitination (input Dll3) [mutant phenotype: PMID 34635817]
- Tm9sf5 acts causally upstream of or within activation of protein kinase B activity (output PR:000050596) [mutant phenotype: PMID 34635817]
- Tm9sf5 acts causally upstream of or within embryo development [mutant phenotype: PMID 34635817]
- Tm9sf5 has protein binding; input Notch2; occurs in oocyte [direct assay, physical interaction: PMID 34635817]
- Tm9sf5 has protein binding; input Skic3 [physical interaction: PMID 34635817]
- Tm9sf5 has protein binding; input Mib2 [physical interaction: PMID 34635817]
- Tm9sf5 has protein binding; input Gramd1a [physical interaction: PMID 34635817]
- Tm9sf5 has protein binding; input Dll3 [physical interaction: PMID 34635817]
- Tm9sf5 has protein binding; input Akt1 [physical interaction: PMID 34635817]
Other statements:
- Tm9sf5 (located in plasma membrane (part of oocyte)) [direct assay: PMID 34635817]